alpha-L-Rha-(1->3)-beta-L-Rha-(1->4)-alpha-D-GlcNAc-PP-Und (cpd47389) in ModelSEED biochemistry

formula C75H123NO20P2, charge -2, mass 1420.739; SMILES CC(=O)N[C@H]1[C@@H](OP(=O)([O-])OP(=O)([O-])OC/C=C(/C)CC/C=C(/C)CC/C=C(/C)CC/C=C(/C)CC/C=C(/C)CC/C=C(/C)CC/C=C(/C)CC/C=C(/C)CC/C=C(\C)CC/C=C(\C)CCC=C(C)C)O[C@H](CO)[C@@H](O[C@H]2O[C@@H](C)[C@H](O)[C@@H](O[C@@H]3O[C@@H](C)[C@H](O)[C@@H](O)[C@H]3O)[C@H]2O)[C@@H]1O; InChIKey JZMYEYPNRYORPZ-PERSGGCLSA-L

Synonyms: alpha-L-rhamnosyl-(1->3)-beta-L-rhamnopyranosyl-(1->4)-N-acetyl-alpha-D-glucosaminyl-diphospho-ditrans,octacis-undecaprenol

MetaCyc CPD-24289

Formed in:
- dTDP-rhamnose + beta-L-Rha-(1->4)-alpha-D-GlcNAc-PP-Und <=> H+ + dTDP + alpha-L-Rha-(1->3)-beta-L-Rha-(1->4)-alpha-D-GlcNAc-PP-Und (rxn59808)
Consumed in:
- dTDP-rhamnose + alpha-L-Rha-(1->3)-beta-L-Rha-(1->4)-alpha-D-GlcNAc-PP-Und <=> H+ + dTDP + alpha-L-Rha-(1->2)-alpha-L-Rha-(1->3)-beta-L-Rha-(1->4)-alpha-D-GlcNAc-PP-Und (rxn60572)